Data on one enzyme class from the literature (BRENDA) (part 1 of 2)

Reaction and mechanism:
- ATP + H2O + a kinesin associated with a microtubule at position n = ADP + phosphate + a kinesin associated with a microtubule at position n-1 (toward the minus end) (kinetics, comparison of wild-type enzyme and enzyme with N-terminal glutathione S-transferase tag, mechanism); Saccharomyces cerevisiae [Mackey 2004]
- ATP + H2O + a kinesin associated with a microtubule at position n = ADP + phosphate + a kinesin associated with a microtubule at position n-1 (toward the minus end) (mechanism, model of movement); Drosophila melanogaster [Wendt 2002]
- ATP + H2O + a kinesin associated with a microtubule at position n = ADP + phosphate + a kinesin associated with a microtubule at position n-1 (toward the minus end) (model for enzymic coupling of depolymerizing microtubule plus ends to the cell cortex); Schizosaccharomyces pombe [Maddox 2003]
- ATP + H2O + a kinesin associated with a microtubule at position n = ADP + phosphate + a kinesin associated with a microtubule at position n-1 (toward the minus end) (structurally almost identical to EC3.6.4.3 (microtubule-severing ATPase) but the movement it catalyses is towards the minus end of microtubules); Cricetulus griseus, Drosophila melanogaster, Homo sapiens, Saccharomyces cerevisiae, Arabidopsis sp., Aspergillus sp., Xenopus laevis, Tetrahymena sp., Dictyostelium sp., Bos taurus, Doryteuthis pealeii, Gallus gallus, Mus musculus, Rattus norvegicus, Neurospora crassa [Kuriyama 1995, Song 1996, Lane 1999, Walker 1990, McDonald 1990, Endow 1994, Middleton 1994, Lombillo 1995, Walker 1995, Shimizu 1995, Thrower 1995, Crevel 1996, Blocker 1997, Sharp 1997, Henningsen 1997, Sablin 1998, Matuliene 1999, Kozielski 1999]
- ATP + H2O + a kinesin associated with a microtubule at position n = ADP + phosphate + a kinesin associated with a microtubule at position n-1 (toward the minus end) a molecular mechanical model for the Kar3/Vik1 heterodimer is described based on structural, kinetic and motility data revealing a long-range chemomechanical transmission mechanism that resembles a familiar fishing tactic. By this this molecular fishing, ATP-binding to Kar3 dissociates catalytically inactive Vik1 off microtubule to facilitate minus-end sliding of the dimer on the microtubule lattice. When the dimer binds the frayed ends of the microtubules, the fishing channels ATP hydrolysis energy into the microtubule depolymerization by a mechanochemical effect; Saccharomyces cerevisiae [Hou 2010]

Natural substrates and products:
- Klp2 is required for the proper organization of interphase microtubules into bipolar arrays of parallel-overlapped microtubules; Schizosaccharomyces pombe [Braun 2009]
- in microtubule gliding assays using microtubules assembled from pig brain tubulin, Klp2 drives minus-end-directed motility; Schizosaccharomyces pombe [Braun 2009]
- interaction of KifC3 and the AAA-protein PEX1, an ATPase associated with various cellular activities; Homo sapiens [Dietrich 2013]
- involved in organizing the actin network in coordination with the cortical microtubule array; Gossypium hirsutum [Preuss 2004]
- kinesin-14 acts during mitosis to cross-link and slide between parallel microtubules to regulate spindle length; Homo sapiens, Xenopus laevis [Cai 2009]
- required for coupling depolymerizing microtubule plus ends to the cell cortex, model of interactions; Schizosaccharomyces pombe [Maddox 2003]
- required for protein transport in epithelial cells; Mus musculus [Noda 2001]
- single molecules of Pkl1 are not highly processive but only exhibit biased one-dimensional diffusion along microtubules, whereas several molecules of Pkl1, probably fewer than 10 molecules, cooperatively move along microtubules and substantially reduce the diffusive component in the movement; Schizosaccharomyces pombe [Furuta 2008]
- ATP + H2O + a kinesin associated with a microtubule at position n -> ADP + phosphate + a kinesin associated with a microtubule at position n-1 (toward the minus end); Cricetulus griseus, Drosophila melanogaster, Homo sapiens, Saccharomyces cerevisiae, Arabidopsis sp., Aspergillus sp., Drosophila sp. (in: flies), Xenopus laevis, Tetrahymena sp., Dictyostelium sp., Bos taurus, Doryteuthis pealeii, Gallus gallus, Mus musculus, Rattus norvegicus, Neurospora crassa [Kuriyama 1995, Song 1996, Lane 1999, Walker 1990, McDonald 1990, Endow 1994, Middleton 1994, Lombillo 1995, Walker 1995, Shimizu 1995, Thrower 1995, Crevel 1996, Blocker 1997, Sharp 1997, Henningsen 1997, Sablin 1998, Matuliene 1999, Kozielski 1999, Mackey 2000, Chu 2005, Goshima 2005, Szczesna 2012, Dietrich 2013, Chen 2012, Yamagishi 2016]
- ATP + H2O + a kinesin associated with a microtubule at position n -> ADP + phosphate + a kinesin associated with a microtubule at position n-1 (toward the minus end) (dimeric KLP-15 construct supports gliding and moves towards microtubule minus end); Caenorhabditis elegans [Robin 2005]
- ATP + H2O + a kinesin associated with a microtubule at position n -> ADP + phosphate + a kinesin associated with a microtubule at position n-1 (toward the minus end) (ncd motor domain interacts with both alpha- and beta-tubulin); Drosophila sp. (in: flies) [Walker 1995]
- ATP + H2O + a kinesin associated with a microtubule at position n -> ADP + phosphate + a kinesin associated with a microtubule at position n-1 (toward the minus end) (the Kif18A motor domain depolymerizes microtubule plus and minus ends); Homo sapiens [Locke 2017]

Substrates and products:
- GTP is no substrate; Drosophila melanogaster, Doryteuthis pealeii [Shimizu 1995]
- GTP, 8-bromo ATP, 1,N6-etheno-adenosine 5'-triphosphate and 5'-O-(3-thiotriphosphate) are no substrates; Homo sapiens [Thrower 1995]
- binding geometry between enzyme motor and microtubule which places the motor ahead of its cargo in the minus-end direction, after the uptake of ATP, the two heads rearrange their position relative to each other in a way that promotes a swing of the neck in the minus-end direction; Drosophila melanogaster [Wendt 2002]
- enzyme supports microtubule movement in an ATP-dependent manner and has a minus-end directed polarity, enzyme exhibits non-processive movement along the microtubule and requires four molecules bound to the microtubule to support movement; Arabidopsis thaliana [Marcus 2002]
- interacts in vitro with actin filaments; Gossypium hirsutum [Preuss 2004]
- measurement of Ncd affinity to microtubules, microtubule-stimulated ATPase, and motility of wild-type and mutant enzymes; Drosophila melanogaster [Szczesna 2012]
- 2',3'-dideoxy-ATP + H2O + a kinesin associated with a microtubule at position n -> 2',3'-dideoxy-ADP + phosphate + a kinesin associated with a microtubule at position n-1 (toward the minus end); Drosophila sp. (in: flies), Homo sapiens [Shimizu 1995, Thrower 1995]
- 2'-dATP + H2O + a kinesin associated with a microtubule at position n -> 2'-dADP + phosphate + a kinesin associated with a microtubule at position n-1 (toward the minus end); Drosophila melanogaster, Drosophila sp. (in: flies), Doryteuthis pealeii [Shimizu 1995]
- 3'-dATP + H2O + a kinesin associated with a microtubule at position n -> 3'-dADP + phosphate + a kinesin associated with a microtubule at position n-1 (toward the minus end); Drosophila melanogaster, Drosophila sp. (in: flies), Doryteuthis pealeii [Shimizu 1995]
- ATP + H2O + a kinesin associated with a microtubule at position n -> ADP + phosphate + a kinesin associated with a microtubule at position n-1 (toward the minus end); Drosophila sp. (in: flies), Arabidopsis thaliana, Saccharomyces cerevisiae, Rattus norvegicus, Schizosaccharomyces pombe, Homo sapiens, Xenopus laevis, Drosophila melanogaster, Eremothecium gossypii [Walker 1995, Shimizu 1995, Marcus 2002, Mackey 2004, Friedman 2008, Furuta 2008, Cai 2009, Braun 2009, Heuston 2010, Chen 2011, Duan 2012]
- ATP + H2O + a kinesin associated with a microtubule at position n -> ADP + phosphate + a kinesin associated with a microtubule at position n-1 (toward the minus end) (Ncd is primarily responsible for focusing kinetochore microtubule bundles (K fibers)); Drosophila melanogaster [Goshima 2005]
- ATP + H2O + a kinesin associated with a microtubule at position n -> ADP + phosphate + a kinesin associated with a microtubule at position n-1 (toward the minus end) (dimeric KLP-15 construct supports gliding at 0.0023 mm per min and moves towards microtubule minus end); Caenorhabditis elegans [Robin 2005]
- ATP + H2O + a kinesin associated with a microtubule at position n -> ADP + phosphate + a kinesin associated with a microtubule at position n-1 (toward the minus end) (minus-end microtubule motor. The motor domain is present at the C terminus of the ncd protein, rather than the N-terminus as in kinesin heavy chain and the other plus-end kinesin motors (EC 3.6.5.5)); Drosophila sp. (in: flies), Homo sapiens, Schizosaccharomyces pombe, Saccharomyces sp., Aspergillus sp. [Endow 1995]
- ATP + H2O + a kinesin associated with a microtubule at position n -> ADP + phosphate + a kinesin associated with a microtubule at position n-1 (toward the minus end) (minus-end microtubule motor. The motor domain is present at the C terminus of the ncd protein, rather than the N-terninus as in kinesin heavy chain and the other plus-end kinesin motors (EC 3.6.5.5)); Cricetulus griseus [Endow 1995]
- ATP + H2O + a kinesin associated with a microtubule at position n -> ADP + phosphate + a kinesin associated with a microtubule at position n-1 (toward the minus end) (ncd switches from weak to strong binding via ADP release, and back again via ADP trapping); Drosophila sp. (in: flies) [Crevel 1996]
- ATP + H2O + a kinesin associated with a microtubule at position n -> ADP + phosphate + a kinesin associated with a microtubule at position n-1 (toward the minus end) (the C-terminal region in kinesin-14, namely the neck mimic plays a crucial role in coupling the chemical ATPase reaction with the mechanical cycle to produce the minus-end-directed motility of kinesin-14); Rattus norvegicus [Yamagishi 2016]
- ATP + H2O + a kinesin associated with a microtubule at position n -> ADP + phosphate + a kinesin associated with a microtubule at position n-1 (toward the minus end) (the heterodimer E585A/wild-type Ncd construct exhibits 16% of the wild-type activity); Drosophila melanogaster [Kocik 2009]
- N6-methyl-ATP + H2O + a kinesin associated with a microtubule at position n -> N6-methyl-ADP + phosphate + a kinesin associated with a microtubule at position n-1 (toward the minus end); Drosophila melanogaster, Doryteuthis pealeii [Shimizu 1995]

Metals and ions:
- Mg2+ (required); Drosophila melanogaster, Homo sapiens, Saccharomyces cerevisiae [Szczesna 2012, Dietrich 2013, Chen 2012]
- NaCl (300 mM, stimulates by a factor of up to 2); Caenorhabditis elegans [Robin 2005]
- NaCl (maximal stimulation at 0.15-0.2 M); Drosophila sp. (in: flies) [Shimizu 1995]

Activators (+):
- microtubule-stimulated ATPase; Drosophila melanogaster [Szczesna 2012]
- Cik1 (Cik1 and Kar3 stalk regions preferentially associate with one another rather than forming homodimers. Kar3/Cik1 moves on microtubules at 0.002-0.0024 mm/min, 2-5fold faster than Kar3, and destabilizes microtubules at the lagging ends. Structural changes in Kar3 upon dimerization with Cik1 alter the motor velocity and likely regulate Kar3 activity in vivo); Saccharomyces cerevisiae [Chu 2005]
- microtubule; Schizosaccharomyces pombe [Furuta 2008]
- microtubule (ATP hydrolysis is stimulated 100-150fold in the presence of microtubules); Caenorhabditis elegans [Robin 2005]
- microtubule (in presence of microtubule, ncd ATPase activity is stimulated by ca. 30fold); Drosophila sp. (in: flies) [Shimizu 1995]
- microtubule (the solution Klp2 ATPase is activated 15fold more effectively by Schizosaccharomyces pombe microtubules than by pig brain microtubules); Schizosaccharomyces pombe [Braun 2009]
- microtubules (stimulates ncd ATPase activity by ca. 30fold); Drosophila melanogaster [Shimizu 1995]

Inhibitors (-):
- Ran regulates the association of kinesin-14 with importin alpha/beta to prevent aberrant cross-linking and bundling of microtubules by sequestering kinesin-14 in the nucleus during interphase; Homo sapiens [Cai 2009]
- XCTK2 is regulated by Ran via the association of a bipartite nuclear localization signal in the tail of XCTK2 with importin alpha/beta, which regulates its ability to cross-link microtubules during spindle formation; Xenopus laevis [Cai 2009]
- in contrast to cytoplasmic dynein, ncd polypeptide is not cleaved by UV-vanadate treatment, and its ATPase and motility are unaffected by vanadate (up to 0.1 mM); Drosophila sp. (in: flies) [Shimizu 1995]
- 5'-adenylylimidodiphosphate; Homo sapiens [Thrower 1995]
- 5'-adenylylimidodiphosphate (AMP-PNP above 2.5 mM); Drosophila melanogaster [Walker 1990]
- Acrylamide (kinesin inhibition is observed at acrylamide concentrations as low as 0.1 mM); Rattus norvegicus [Friedman 2008]
- BTB-1 (BTB-1 inhibits both of the microtubule-based Kif18A activities. Allosteric BTB-1-binding site near loop5, where it blocks the ATP-dependent conformational changes); Homo sapiens [Locke 2017]
- glycidamide (kinesin inhibition is observed at glycidamide concentrations as low as 0.1 mM); Rattus norvegicus [Friedman 2008]
- importin alpha/beta (binding of importin alpha/beta to XCTK2 inhibits its association with microtubules and blocks its ability to cross-link microtubules); Xenopus laevis [Cai 2009]
- Kar3 (Ncd and Kar3, both minus-end motors, severely inhibit the binding of one another to microtubules); Drosophila sp. (in: flies) [Song 1996]
- monastrol (application results in kinetochore fibers oriented away fom, and not directly connected to, centrosomes and incorporated into the spindle by the sliding of their distal ends toward centrosomes); Chlorocebus aethiops, Potorous tridactylus [Khodjakov 2003]
- N-ethylmaleimide; Homo sapiens [Thrower 1995]
- N-ethylmaleimide (claret); Drosophila melanogaster [Walker 1990]
- Propionamide (weak inhibition); Rattus norvegicus [Friedman 2008]
- V5+ (claret); Drosophila melanogaster [Walker 1990]
- V5+ (dynein); Drosophila melanogaster [Shimizu 1995]
- VO43-; Homo sapiens [Thrower 1995]

KM:
- ATP-binding is significantly faster for enzyme-GST fusion protein than for wild-type enzyme; Saccharomyces cerevisiae [Mackey 2004]
- pulse-chase kinetics of ATP binding of the nucleotide-free microtubule-Kar3Vik1 complex and acid quench kinetics of ATP hydrolysis, ATP-promoted dissociation kinetics of the microtubule-Kar3Vik1 complex, detailed overview; Saccharomyces cerevisiae [Chen 2012]
- 0.00014 mM for ATP (mutants Ncd670 and Ncd700SG, pH 7.2, 25°C, microtubule-stimulated ATPase activity); Drosophila melanogaster [Szczesna 2012]
- 0.00022 mM for ATP (wild-type Ncd, pH 7.2, 25°C, microtubule-stimulated ATPase activity); Drosophila melanogaster [Szczesna 2012]
- 0.00026 mM for ATP (mutant Ncd679, pH 7.2, 25°C, microtubule-stimulated ATPase activity); Drosophila melanogaster [Szczesna 2012]
- 0.00061 mM for ATP (mutant NcdM672N, pH 7.2, 25°C, microtubule-stimulated ATPase activity); Drosophila melanogaster [Szczesna 2012]
- 0.0016 mM for ATP (motor domain, 0 mM potassium acetate, pH 6.9, 22°C); Eremothecium gossypii [Duan 2012]
- 0.012 mM for ATP (both wild-type and GST-fusion protein, pH 7.2, 25°C); Saccharomyces cerevisiae [Mackey 2004]
- 0.0271 mM for ATP (in presence of microtubles, Vmax/2 at 0.0004 mM microtubles, pH 7.2, 25°C); Saccharomyces cerevisiae [Chen 2011]
- 0.0278 mM for ATP; Drosophila melanogaster [Mackey 2000]
- 0.059 mM for ATP (green fluorescent protein-tagged Pkl1H, in 12 mM PIPES-KOH, 2 mM MgCl2, 1 mM EGTA, pH 6.8, containing 1 mM dithiothreitol, 0.7 mg/ml casein, and 1% (v/v) Tween 20 at 25°C); Schizosaccharomyces pombe [Furuta 2008]

kcat:
- turnover-numbers of KLP-15 constructs with different length extensions preceding the motor domain in presence or absence of 300 mM NaCl and microtubules; Caenorhabditis elegans [Robin 2005]
- 0.0008 s-1 for ATP; Saccharomyces cerevisiae [Endow 1994]
- 0.1 s-1 for ATP (mutant NcN-E585D, Ncd construct, ATPase activity of Ncd heterodimers and equimolar mixtures of homodimers at 5 microM microtubules, pH 7.2, 25°C); Drosophila melanogaster [Kocik 2009]
- 0.16 s-1 for ATP (motor domain, 25 mM potassium acetate, Vmax/2 at 0.0007 mM microtubles, pH 6.9, 22°C); Eremothecium gossypii [Duan 2012]
- 0.17 s-1 for ATP (motor domain, 0 mM potassium acetate, Vmax/2 at 0.00008 mM microtubles, pH 6.9, 22°C); Eremothecium gossypii [Duan 2012]
- 0.19 s-1 for ATP (E585D/E585E, Ncd construct, ATPase activity of Ncd heterodimers and equimolar mixtures of homodimers at 5 microM microtubules, pH 7.2, 25°C); Drosophila melanogaster [Kocik 2009]
- 0.2 s-1 for ATP (mutant E585A/wild-type, Ncd construct, ATPase activity of Ncd heterodimers and equimolar mixtures of homodimers at 5 microM microtubules, pH 7.2, 25°C); Drosophila melanogaster [Kocik 2009]
- 0.6 s-1 for ATP (mutant E552A plus wild-type mix, Ncd construct, ATPase activity of Ncd heterodimers and equimolar mixtures of homodimers at 5 microM microtubules, pH 7.2, 25°C); Drosophila melanogaster [Kocik 2009]
- 0.6 s-1 for ATP (mutant E552A/wild-type, Ncd construct, ATPase activity of Ncd heterodimers and equimolar mixtures of homodimers at 5 microM microtubules, pH 7.2, 25°C); Drosophila melanogaster [Kocik 2009]
- 0.6 s-1 for ATP (mutant N600K plus wild-type mix, Ncd construct, ATPase activity of Ncd heterodimers and equimolar mixtures of homodimers at 5 microM microtubules, pH 7.2, 25°C); Drosophila melanogaster [Kocik 2009]
- 0.6 s-1 for ATP (mutant NcN-E585D plus wild-type mix, Ncd construct, ATPase activity of Ncd heterodimers and equimolar mixtures of homodimers at 5 microM microtubules, pH 7.2, 25°C); Drosophila melanogaster [Kocik 2009]
- 0.62 s-1 for ATP (Ncd700SG (residue 250-700, residue 671-679 replaced by sequence GGSGGSGGS), microtuble stimulated, Vmax/2 at 0.00014 mM microtubles, pH 7.2, 25°C); Drosophila melanogaster [Szczesna 2012]
- 0.62 s-1 for ATP (mutant Ncd700SG, pH 7.2, 25°C, microtubule-stimulated ATPase activity); Drosophila melanogaster [Szczesna 2012]
- 0.7 s-1 for ATP (mutant E585A plus wild-type mix, Ncd construct, ATPase activity of Ncd heterodimers and equimolar mixtures of homodimers at 5 microM microtubules, pH 7.2, 25°C); Drosophila melanogaster [Kocik 2009]
- 0.7 s-1 for ATP (mutant E585D plus wild-type mix, Ncd construct, ATPase activity of Ncd heterodimers and equimolar mixtures of homodimers at 5 microM microtubules, pH 7.2, 25°C); Drosophila melanogaster [Kocik 2009]
- 0.83 s-1 for ATP (Ncd670 (residue 250-670), microtuble stimulated, Vmax/2 at 0.00014 mM microtubles, pH 7.2, 25°C); Drosophila melanogaster [Szczesna 2012]
- 0.83 s-1 for ATP (mutant Ncd670, pH 7.2, 25°C, microtubule-stimulated ATPase activity); Drosophila melanogaster [Szczesna 2012]
- 0.9 s-1 for ATP (E585D/wild-type, Ncd construct, ATPase activity of Ncd heterodimers and equimolar mixtures of homodimers at 5 microM microtubules, pH 7.2, 25°C); Drosophila melanogaster [Kocik 2009]
- 1.3 s-1 for ATP (wild-type/wild-type, Ncd construct, ATPase activity of Ncd heterodimers and equimolar mixtures of homodimers at 5 microM microtubules, pH 7.2, 25°C); Drosophila melanogaster [Kocik 2009]
- 1.4 s-1 for ATP (mutant N600K/wild-type, Ncd construct, ATPase activity of Ncd heterodimers and equimolar mixtures of homodimers at 5 microM microtubules, pH 7.2, 25°C); Drosophila melanogaster [Kocik 2009]
- 1.9 s-1 for ATP (green fluorescent protein-tagged Pkl1H, in 12 mM PIPES-KOH, 2 mM MgCl2, 1 mM EGTA, pH 6.8, containing 1 mM dithiothreitol, 0.7 mg/ml casein, and 1% (v/v) Tween 20 at 25°C); Schizosaccharomyces pombe [Furuta 2008]
- 1.9 s-1 for ATP (mutant NcN, Ncd construct, ATPase activity of Ncd heterodimers and equimolar mixtures of homodimers at 5 microM microtubules, pH 7.2, 25°C); Drosophila melanogaster [Kocik 2009]
- 2.49 s-1 for ATP (NcdM672N (residue 250-679, M672N mutation), microtuble stimulated, Vmax/2 at 0.00061 mM microtubles, pH 7.2, 25°C); Drosophila melanogaster [Szczesna 2012]
- 2.49 s-1 for ATP (mutant NcdM672N, pH 7.2, 25°C, microtubule-stimulated ATPase activity); Drosophila melanogaster [Szczesna 2012]
- 2.58 s-1 for ATP (NcdWT (residue 250-700), microtuble stimulated, Vmax/2 at 0.00022 mM microtubles, pH 7.2, 25°C); Drosophila melanogaster [Szczesna 2012]
- 2.58 s-1 for ATP (wild-type Ncd, pH 7.2, 25°C, microtubule-stimulated ATPase activity); Drosophila melanogaster [Szczesna 2012]
- 3.58 s-1 for ATP (Ncd679 (residue 250-679), microtuble stimulated, Vmax/2 at 0.00026 mM microtubles, pH 7.2, 25°C); Drosophila melanogaster [Szczesna 2012]
- 3.58 s-1 for ATP (mutant Ncd679, pH 7.2, 25°C, microtubule-stimulated ATPase activity); Drosophila melanogaster [Szczesna 2012]
- 5 s-1 for ATP (in presence of microtubles, pH 7.2, 25°C); Saccharomyces cerevisiae [Chen 2011]
- 70 s-1 for ATP (both wild-type and GST-fusion protein, pH 7.2, 25°C); Saccharomyces cerevisiae [Mackey 2004]
- for ATP (addition of the ATP analog adenylyl-imidodiphosphate (AMPPNP, 1 mM) dramatically increases the microtuble affinity); Eremothecium gossypii [Duan 2012]

Enzyme: EC 5.6.1.4: minus-end-directed kinesin ATPase.
Protein:
- Aspergillus sp., Cricetulus griseus, Drosophila sp. (in: flies), Homo sapiens, Saccharomyces sp., Schizosaccharomyces pombe, Arabidopsis sp., Drosophila melanogaster, Saccharomyces cerevisiae, Xenopus laevis, Dictyostelium sp., Tetrahymena sp., Bos taurus, Rattus norvegicus, Neurospora crassa, Mus musculus, Arabidopsis thaliana, Chlorocebus aethiops, Potorous tridactylus, Caenorhabditis elegans [Endow 1995, Kuriyama 1995, Song 1996, Lane 1999, Walker 1990, McDonald 1990, Endow 1994, Middleton 1994, Lombillo 1995, Walker 1995, Shimizu 1995, Thrower 1995, Crevel 1996, Blocker 1997, Henningsen 1997, Sablin 1998, Matuliene 1999, Kozielski 1999, Mackey 2000, Marcus 2002, Maddox 2003, Wendt 2002, Yun 2003, Noda 2001, Khodjakov 2003]
- further papers [Robin 2005, Chu 2005, Goshima 2005, Friedman 2008, Furuta 2008, Cai 2009, Braun 2009, Kocik 2009, Hou 2010, Heuston 2010, Szczesna 2012, Dietrich 2013]
- ATCC 10895; Eremothecium gossypii [Duan 2012]
- bovine; Bos taurus [Shimizu 1995]
- chicken, cell line HD-11; Gallus gallus [Blocker 1997]
- chinese hamster; Cricetulus griseus [Kuriyama 1995, Sharp 1997, Matuliene 1999]
- comparison of wild-type enzyme and enzyme fused with N-terminal glutathione S-transferase; Saccharomyces cerevisiae [Mackey 2004]
- human, HeLa cells; Homo sapiens [Lombillo 1995, Thrower 1995]
- isoform Kar3; Saccharomyces cerevisiae [Hirose 2006]
- isoform Ncd; Drosophila melanogaster [Ito 2006, Endres 2006]
- mouse, strain J774; Mus musculus [Blocker 1997]
- recombinantly expressed in Escherichia coli; Drosophila sp. (in: flies) [Shimizu 1995]
- squid; Doryteuthis pealeii [Shimizu 1995]
- KAR3 (P17119); Saccharomyces cerevisiae [Chen 2011, Chen 2012]
- KCH1 (Q5MNW6); Gossypium hirsutum [Preuss 2004]
- KIF18A (Q8NI77); Homo sapiens [Locke 2017]
- Kif5c (G3V6L4); Rattus norvegicus [Yamagishi 2016]
- P79955; Xenopus laevis [Hentrich 2010]

References:
[Endow 1995] Endow, S.A. Determinants of motor polarity in the kinesin proteins (1995), Biophys. J., 68, 271S-274S.
[Kuriyama 1995] Kuriyama, R.; Kofron, M.; Essner, R.; Kato, T.; Dragas-Granoic, S.; Omoto, C.K.; Khodjakov, A. Characterization of a minus end-directed kinesin-like motor protein from cultured mammalian cells (1995), J. Cell Biol., 129, 1049-1059.
[Song 1996] Song, H.; Endow, S.A. Binding sites on microtubules of kinesin motors of the same or opposite polarity (1996), Biochemistry, 35, 11203-11209.
[Lane 1999] Lane, J.D.; Allan, V.J. Microtubule-based endoplasmic reticulum motility in Xenopus laevis: activation of membrane-associated kinesin during development (1999), Mol. Biol., 10, 1909-1922.
[Walker 1990] Walker, R.A.; Salmon, E.D.; Endow, S.A. The Drosophila claret segregation protein is a minus-end directed motor molecule (1990), Nature, 347, 780-782.
[McDonald 1990] McDonald, H.B.; Stewart, R.J.; Goldstein, L.S. The kinesin-like ncd protein of Drosophila is a minus end-directed microtubule motor (1990), Cell, 63, 1159-1165.
[Endow 1994] Endow, S.A.; Kang, S.J.; Satterwhite, L.L.; Rose, M.D.; Skeen, V.P.; Salmon, E.D. Yeast Kar3 is a minus-end microtubule motor protein that destabilizes microtubules preferentially at the minus ends (1994), EMBO J., 13, 2708-2713.
[Middleton 1994] Middleton, K.; Carbon, J. KAR3-encoded kinesin is a minus-end-directed motor that functions with centromere binding proteins (CBF3) on an in vitro yeast kinetochore (1994), Proc. Natl. Acad. Sci. USA, 91, 7212-7216.
[Lombillo 1995] Lombillo, V.A.; Stewart, R.J.; McIntosh, J.R. Minus-end-directed motion of kinesin-coated microspheres driven by microtubule depolymerization (1995), Nature, 373, 161-164.
[Walker 1995] Walker, R.A. Ncd and kinesin motor domains interact with both alpha- and beta-tubulin (1995), Proc. Natl. Acad. Sci. USA, 92, 5960-5964.
[Shimizu 1995] Shimizu, T.; Toyoshima, Y.Y.; Edamatsu, M.; Vale, R.D. Comparison of the motile and enzymatic properties of two microtubule minus-end-directed motors, ncd and cytoplasmic dynein (1995), Biochemistry, 34, 1575-1582.
[Thrower 1995] Thrower, D.A.; Jordan, M.A.; Schaar, B.T.; Yen, T.J.; Wilson, L. Mitotic HeLa cells contain a CENP-E-associated minus end-directed microtubule motor (1995), EMBO J., 14, 918-926.
[Crevel 1996] Crevel, I.M.; Lockhart, A.; Cross, R.A. Weak and strong states of kinesin and ncd (1996), J. Mol. Biol., 257, 66-76.
[Blocker 1997] Blocker, A.; Severin, F.F.; Burkhardt, J.K.; Bingham, J.B.; Yu, H.; Olivo, J.C.; Schroer, T.A.; Hyman, A.A.; Griffiths, G. Molecular requirements for bi-directional movement of phagosomes along microtubules (1997), J. Cell Biol., 137, 113-129.
[Sharp 1997] Sharp, D.J.; Kuriyama, R.; Essner, R.; Baas, P.W. Expression of a minus-end-directed motor protein induces Sf9 cells to form axon-like processes with uniform microtubule polarity orientation (1997), J. Cell Sci., 110, 2373-2380.
[Henningsen 1997] Henningsen, U.; Schliwa, M. Reversal in the direction of movement of a molecular motor (1997), Nature, 389, 93-96.
[Sablin 1998] Sablin, E.P.; Case, R.B.; Dai, S.C.; Hart, C.L.; Ruby, A.; Vale, R.D.; Fletterick, R.J. Direction determination in the minus-end-directed kinesin motor ncd (1998), Nature, 395, 813-816.
[Matuliene 1999] Matuliene, J.; Essner, R.; Ryu, J.; Hamaguchi, Y.; Baas, P.W.; Haraguchi, T.; Hiraoka, Y.; Kuriyama, R. Function of a minus-end-directed kinesin-like motor protein in mammalian cells (1999), J. Cell Sci., 112, 4041-4050.
[Kozielski 1999] Kozielski,F.; De Bonis, S.; Burmeister, W.P.; Cohen-Addad, C.; Wade, R.H. The crystal structure of the minis-end-directed microtubule motor protein ncd reveals variable dimer conformations (1999), Structure Fold. Des., 7, 1407-1416.
[Mackey 2000] Mackey, A.T.; Gilbert, S.P. Moving a microtubule may require two heads: a kinetic investigation of monomeric Ncd (2000), Biochemistry, 39, 1346-1355.
[Marcus 2002] Marcus, A.I.; Ambrose, J.C.; Blickley, L.; Hancock, W.O.; Cyr, R.J. Arabidopsis thaliana protein, ATK1, is a minus-end directed kinesin that exhibits non-processive movement (2002), Cell Motil. Cytoskeleton, 52, 144-150.
[Maddox 2003] Maddox, P.S.; Stemple, J.K.; Satterwhite, L.; Salmon, E.D.; Bloom, K. The minus end-directed motor Kar3 is required for coupling dynamic microtubule plus ends to the cortical shmoo tip in budding yeast (2003), Curr. Biol., 13, 1423-1428.
[Wendt 2002] Wendt, T.G.; Volkmann, N.; Skiniotis, G.; Goldie, K.N.; Muller, J.; Mandelkow, E.; Hoenger, A. Microscopic evidence for a minus-end-directed power stroke in the kinesin motor ncd (2002), EMBO J., 21, 5969-5978.
[Yun 2003] Yun, M.; Bronner, C.E.; Park, C.G.; Cha, S.S.; Park, H.W.; Endow, S.A. Rotation of the stalk/neck and one head in a new crystal structure of the kinesin motor protein, Ncd (2003), EMBO J., 22, 5382-5389.
[Mackey 2004] Mackey, A.T.; Sproul, L.R.; Sontag, C.A.; Satterwhite, L.L.; Correia, J.J.; Gilbert, S.P. Mechanistic analysis of the Saccharomyces cerevisiae kinesin Kar3 (2004), J. Biol. Chem., 279, 51354-51361.
[Noda 2001] Noda, Y.; Okada, Y.; Saito, N.; Setou, M.; Xu, Y.; Zhang, Z.; Hirokawa, N. KIFC3, a microtubule minus end-directed motor for the apical transport of annexin XIIIb-associated Triton-insoluble membranes (2001), J. Cell Biol., 155, 77-88.
[Khodjakov 2003] Khodjakov, A.; Copenagle, L.; Gordon, M.B.; Compton, D.A.; Kapoor, T.M. Minus-end capture of preformed kinetochore fibers contributes to spindle morphogenesis (2003), J. Cell Biol., 160, 671-683.
[Preuss 2004] Preuss, M.L.; Kovar, D.R.; Lee, Y.R.; Staiger, C.J.; Delmer, D.P.; Liu, B. A plant-specific kinesin binds to actin microfilaments and interacts with cortical microtubules in cotton fibers (2004), Plant Physiol., 136, 3945-3955.
[Robin 2005] Robin, G.; DeBonis, S.; Dornier, A.; Cappello, G.; Ebel, C.; Wade, R.H.; Thierry-Mieg, D.; Kozielski, F. Essential kinesins: characterization of Caenorhabditis elegans KLP-15 (2005), Biochemistry, 44, 6526-6536.
[Chu 2005] Chu, H.M.; Yun, M.; Anderson, D.E.; Sage, H.; Park, H.W.; Endow, S.A. Kar3 interaction with Cik1 alters motor structure and function (2005), EMBO J., 24, 3214-3223.
[Goshima 2005] Goshima, G.; Nedelec, F.; Vale, R.D. Mechanisms for focusing mitotic spindle poles by minus end-directed motor proteins (2005), J. Cell Biol., 171, 229-240.
[Ito 2006] Ito, M.; Morii, H.; Shimizu, T.; Tanokura, M. Coiled coil in the stalk region of ncd motor protein is nonlocally sustained (2006), Biochemistry, 45, 3315-3324.
[Hirose 2006] Hirose, K.; Akimaru, E.; Akiba, T.; Endow, S.A.; Amos, L.A. Large conformational changes in a kinesin motor catalyzed by interaction with microtubules (2006), Mol. Cell, 23, 913-923.
[Endres 2006] Endres, N.F.; Yoshioka, C.; Milligan, R.A.; Vale, R.D. A lever-arm rotation drives motility of the minus-end-directed kinesin Ncd (2006), Nature, 439, 875-878.
[Friedman 2008] Friedman, M.A.; Zeiger, E.; Marroni, D.E.; Sickles, D.W. Inhibition of rat testicular nuclear kinesins (krp2; KIFC5A) by acrylamide as a basis for establishing a genotoxicity threshold (2008), J. Agric. Food Chem., 56, 6024-6030.
[Furuta 2008] Furuta, K.; Edamatsu, M.; Maeda, Y.; Toyoshima, Y.Y. Diffusion and directed movement: in vitro motile properties of fission yeast kinesin-14 Pkl1 (2008), J. Biol. Chem., 283, 36465-36473.
[Cai 2009] Cai, S.; Weaver, L.N.; Ems-McClung, S.C.; Walczak, C.E. Kinesin-14 family proteins HSET/XCTK2 control spindle length by cross-linking and sliding microtubules (2009), Mol. Biol. Cell, 20, 1348-1359.
[Braun 2009] Braun, M.; Drummond, D.R.; Cross, R.A.; McAinsh, A.D. The kinesin-14 Klp2 organizes microtubules into parallel bundles by an ATP-dependent sorting mechanism (2009), Nat. Cell Biol., 11, 724-730.
[Kocik 2009] Kocik, E.; Skowronek, K.J.; Kasprzak, A.A. Interactions between subunits in heterodimeric Ncd molecules (2009), J. Biol. Chem., 284, 35735-35745.
[Hou 2010] Hou, R.; Wang, Z. A coordinated molecular fishing mechanism in heterodimeric kinesin (2010), Phys. Biol., 7, 036003.
[Heuston 2010] Heuston, E.; Bronner, C.E.; Kull, F.J.; Endow, S.A. A kinesin motor in a force-producing conformation (2010), BMC Struct. Biol., 10, 19.
[Szczesna 2012] Szczesna, E.; Kasprzak, A.A. The C-terminus of kinesin-14 Ncd is a crucial component of the force generating mechanism (2012), FEBS Lett., 586, 854-858.
[Chen 2011] Chen, C.J.; Rayment, I.; Gilbert, S.P. Kinesin Kar3Cik1 ATPase pathway for microtubule cross-linking (2011), J. Biol. Chem., 286, 29261-29272.
[Hentrich 2010] Hentrich, C.; Surrey, T. Microtubule organization by the antagonistic mitotic motors kinesin-5 and kinesin-14 (2010), J. Cell Biol., 189, 465-480.
[Duan 2012] Duan, D.; Hnatchuk, D.; Brenner, J.; Davis, D.; Allingham, J. Crystal structure of the Kar3-like kinesin motor domain from the filamentous fungus Ashbya gossypii (2012), Proteins Struct. Funct. Bioinform., 80, 1016-1027.
[Dietrich 2013] Dietrich, D.; Seiler, F.; Essmann, F.; Dodt, G. Identification of the kinesin KifC3 as a new player for positioning of peroxisomes and other organelles in mammalian cells (2013), Biochim. Biophys. Acta, 1833, 3013-3024.
[Chen 2012] Chen, C.J.; Porche, K.; Rayment, I.; Gilbert, S.P. The ATPase pathway that drives the kinesin-14 Kar3Vik1 powerstroke (2012), J. Biol. Chem., 287, 36673-36682.
[Locke 2017] Locke, J.; Joseph, A.P.; Pena, A.; Moeckel, M.M.; Mayer, T.U.; Topf, M.; Moores, C.A. Structural basis of human kinesin-8 function and inhibition (2017), Proc. Natl. Acad. Sci. USA, 114, E9539-E9548 .
[Yamagishi 2016] Yamagishi, M.; Shigematsu, H.; Yokoyama, T.; Kikkawa, M.; Sugawa, M.; Aoki, M.; Shirouzu, M.; Yajima, J.; Nitta, R. Structural basis of backwards motion in kinesin-1-kinesin-14 chimera implication for kinesin-14 motility (2016), Structure, 24, 1322-1334 .